Pathway figure: MK2/HuR pathway in the post-transcriptional regulation of TNF-Alpha-induced ICAM-1 expression
Paper: The MK2/HuR signaling pathway regulates TNF-α-induced ICAM-1 expression by promoting the stabilization of ICAM-1 mRNA. Ting Wu, et al. BMC Pulm Med. 2016;16:84. PMC4877999, F6
Possible Homo sapiens genes, matched automatically to the figure's text: MAPK1, MAPK14, MAPK3, MAPK9, MAPK8, ICAM1, MAPK13, MAPK12, MAPK10, ELAVL1, TNFRSF1A, MAPK11, TNF

Caption: Schematic model of the MK2/HuR pathway in the post-transcriptional regulation of TNF-α-induced ICAM-1 expression. The present results show that HuR nucleo-cytoplasmic shuttling mediated by TNF-α stimulation results in the stabilization of ICAM-1 mRNAs and increased protein production. The possible mechanism is that MK2 induces HuR cytoplasmic translocalization, which leads to an increase in stability of HuR-mRNA complex formation, and therefore increases ICAM-1 expression. TNFR, TNF-receptor; sICAM-1, soluble ICAM-1
